CCDC149
Organism: Homo sapiens
Identifier: Q6ZUS6
Protein name: Coiled-coil domain-containing protein 149

Regulation collected from pathway and interaction resources:
- AR (Androgen receptor) regulates transcription of CCDC149 [HTRIdb; PMID 20610535]

Intercellular roles and location: intracellular